Relations of Homo sapiens RPS6KA1 in Comparative Toxicogenomics Database, through Pathway Commons
Pathway Commons computed the links between genes from records about chemicals. Many just mean that two genes share a chemical or a treatment in the cited papers.

RPS6KA1 changes the state of CACNA1C [PMID 16280361]; CREB1 [PMID 1545823, 2052361, 2573431, 7551568, 7608156, 7798217 and 143 more]; RELA [PMID 9660950, 11027313, 11931769, 12230568, 12628924, 15516339 and 51 more].
RPS6KA1 has its state changed by OGA; TNF.
RPS6KA1 is affected by (20R)-protopanaxadiol [PMID 31805304]; 1-chloro-2,4-dinitrobenzene; 2-palmitoylglycerol [PMID 37199045]; Copper [PMID 30911355]; FR900359 [PMID 37730182]; Resveratrol [PMID 16979140]; SU6656 [PMID 12534346]; Selenium [PMID 19244175]; U0126 [PMID 17003459, 21742020]; Vitamin E [PMID 19244175]; acrolein [PMID 32699268, 32845096]; acrylamide [PMID 32763439]; aflatoxin B1 [PMID 22100608]; all-trans-retinoic acid [PMID 33167477]; alpha-pinene [PMID 32699268]; avermectin [PMID 33381906]; benzo[a]pyrene [PMID 21632981, 22300585]; bis(2-chloroethyl) sulfide [PMID 19845377]; butanal [PMID 26079696]; caffeine [PMID 35688186]; calcitriol [PMID 21592394, 26485663]; cannabidiol [PMID 27918106]; carbamazepine [PMID 24752500]; chelator [PMID 30911355]; cisplatin [PMID 21742020, 27392435].
RPS6KA1 is affected by cyclosporin A [PMID 25562108, 27989131]; diclofenac [PMID 24752500]; enzacamene [PMID 30597193]; enzyme inhibitor [PMID 23301498]; ethyl methanesulfonate [PMID 23649840]; fasudil [PMID 10998351]; formaldehyde [PMID 23649840]; gallic acid [PMID 21420233]; ivermectin [PMID 32959892]; lycopene [PMID 17337101]; methyl methanesulfonate [PMID 23649840]; nickel atom [PMID 23195993, 24768652, 25583101]; ochratoxin A [PMID 31154016]; ozone [PMID 32699268, 32845096, 35430440]; paracetamol [PMID 17562736, 22230336, 25458485]; pioglitazone [PMID 32589349]; quercetin [PMID 10998351, 21632981]; ruthenium molecular entity [PMID 16858717]; sirolimus [PMID 19151764]; sodium arsenite [PMID 12760830, 29361514, 34032870]; sodium dichromate [PMID 12760830]; sunitinib [PMID 21906609]; temozolomide [PMID 31758290]; tert-butyl hydroperoxide [PMID 17003459]; testosterone [PMID 21592394].
RPS6KA1 is affected by toluene [PMID 26717081]; volatile organic compound [PMID 32699268].